dibutyldichlorotin
Rattus norvegicus, Comparative Toxicogenomics Database, MeSH C020735

Dibutyldichlorotin results in increased expression of mRNA:
- Acta2, Atg5, Becn1, Col1a1, Fn1, Map1lc3b, Mmp13, Mmp2, Tgfb1, Timp1, Timp2 (PMID 30611790)
- Il18, Nlrp3 (PMID 37169277)

Dibutyldichlorotin results in increased expression of protein:
- Acta2, Atg5, Becn1, Fn1, Mmp13, Mmp2, Smad3, Tgfb1, Timp1, Timp2 (PMID 30611790)
- Il18, Nlrp3, S1pr2 (PMID 37169277)

Dibutyldichlorotin results in increased cleavage of protein:
- Map1lc3b (PMID 30611790)
- Parp1 (PMID 16181675)

Dibutyldichlorotin results in decreased phosphorylation of protein:
- Mtor, Pik3r1 (PMID 30611790)

Dibutyldichlorotin results in decreased expression of protein:
- Smad7, Sqstm1 (PMID 30611790)

Dibutyldichlorotin results in increased activity of protein:
- Hat1 (PMID 15603928)

Dibutyldichlorotin results in increased expression of:
- Il6 (PMID 20599324)

Dibutyldichlorotin results in increased expression of protein modified form:
- Smad3 (PMID 30611790)

Interactions in context:
- saikosaponin D inhibits the reaction [dibutyldichlorotin results in increased expression of ACTA2 mRNA] (PMID 30611790)
- saikosaponin D inhibits the reaction [dibutyldichlorotin results in increased expression of ACTA2 protein] (PMID 30611790)
- sphingosine 1-phosphate promotes the reaction [dibutyldichlorotin results in increased expression of ACTA2 mRNA] (PMID 37169277)
- sphingosine 1-phosphate promotes the reaction [dibutyldichlorotin results in increased expression of ACTA2 protein] (PMID 37169277)
- saikosaponin D inhibits the reaction [dibutyldichlorotin results in increased expression of ATG5 mRNA] (PMID 30611790)
- saikosaponin D inhibits the reaction [dibutyldichlorotin results in increased expression of ATG5 protein] (PMID 30611790)
- sphingosine 1-phosphate promotes the reaction [dibutyldichlorotin results in increased expression of ATG5 mRNA] (PMID 37169277)
- sphingosine 1-phosphate promotes the reaction [dibutyldichlorotin results in increased expression of ATG5 protein] (PMID 37169277)
- saikosaponin D inhibits the reaction [dibutyldichlorotin results in increased expression of BECN1 mRNA] (PMID 30611790)
- saikosaponin D inhibits the reaction [dibutyldichlorotin results in increased expression of BECN1 protein] (PMID 30611790)
- sphingosine 1-phosphate promotes the reaction [dibutyldichlorotin results in increased expression of BECN1 mRNA] (PMID 37169277)
- sphingosine 1-phosphate promotes the reaction [dibutyldichlorotin results in increased expression of BECN1 protein] (PMID 37169277)
- dibutyldichlorotin results in increased expression of and results in increased cleavage of CASP1 protein (PMID 37169277)
- sphingosine 1-phosphate promotes the reaction [dibutyldichlorotin results in increased expression of and results in increased cleavage of CASP1 protein] (PMID 37169277)
- sphingosine 1-phosphate promotes the reaction [dibutyldichlorotin results in increased expression of CASP1 mRNA] (PMID 37169277)
- saikosaponin D inhibits the reaction [dibutyldichlorotin results in increased expression of COL1A1 mRNA] (PMID 30611790)
- sphingosine 1-phosphate promotes the reaction [dibutyldichlorotin results in increased expression of COL1A1 mRNA] (PMID 37169277)
- saikosaponin D inhibits the reaction [dibutyldichlorotin results in increased expression of FN1 mRNA] (PMID 30611790)
- saikosaponin D inhibits the reaction [dibutyldichlorotin results in increased expression of FN1 protein] (PMID 30611790)
- sphingosine 1-phosphate promotes the reaction [dibutyldichlorotin results in increased expression of FN1 protein] (PMID 37169277)
- sphingosine 1-phosphate promotes the reaction [dibutyldichlorotin results in increased expression of IL18 protein] (PMID 37169277)
- dibutyldichlorotin results in increased phosphorylation of and results in increased lipidation of MAP1LC3B protein (PMID 37169277)
- saikosaponin D inhibits the reaction [dibutyldichlorotin results in increased cleavage of MAP1LC3B protein] (PMID 30611790)
- saikosaponin D inhibits the reaction [dibutyldichlorotin results in increased expression of MAP1LC3B mRNA] (PMID 30611790)
- sphingosine 1-phosphate promotes the reaction [dibutyldichlorotin results in increased expression of MAP1LC3B mRNA] (PMID 37169277)
- sphingosine 1-phosphate promotes the reaction [dibutyldichlorotin results in increased phosphorylation of and results in increased lipidation of MAP1LC3B protein] (PMID 37169277)
- dibutyldichlorotin results in increased phosphorylation of and results in increased activity of MAPK1 protein (PMID 16181675)
- dibutyldichlorotin results in increased phosphorylation of and results in increased activity of MAPK3 protein (PMID 16181675)
- saikosaponin D inhibits the reaction [dibutyldichlorotin results in increased expression of MMP13 mRNA] (PMID 30611790)
- saikosaponin D inhibits the reaction [dibutyldichlorotin results in increased expression of MMP13 protein] (PMID 30611790)
- saikosaponin D inhibits the reaction [dibutyldichlorotin results in increased expression of MMP2 mRNA] (PMID 30611790)
- saikosaponin D inhibits the reaction [dibutyldichlorotin results in increased expression of MMP2 protein] (PMID 30611790)
- saikosaponin D inhibits the reaction [dibutyldichlorotin results in decreased phosphorylation of MTOR protein] (PMID 30611790)
- sphingosine 1-phosphate promotes the reaction [dibutyldichlorotin results in increased expression of NLRP3 mRNA] (PMID 37169277)
- sphingosine 1-phosphate promotes the reaction [dibutyldichlorotin results in increased expression of NLRP3 protein] (PMID 37169277)
- saikosaponin D inhibits the reaction [dibutyldichlorotin results in decreased phosphorylation of PIK3R1 protein] (PMID 30611790)
- sphingosine 1-phosphate promotes the reaction [dibutyldichlorotin results in increased expression of S1PR2 protein] (PMID 37169277)
- saikosaponin D inhibits the reaction [dibutyldichlorotin results in increased expression of SMAD3 protein] (PMID 30611790)
- saikosaponin D inhibits the reaction [dibutyldichlorotin results in increased expression of SMAD3 protein modified form] (PMID 30611790)
- saikosaponin D inhibits the reaction [dibutyldichlorotin results in decreased expression of SMAD7 protein] (PMID 30611790)
- saikosaponin D inhibits the reaction [dibutyldichlorotin results in decreased expression of SQSTM1 protein] (PMID 30611790)
- saikosaponin D inhibits the reaction [dibutyldichlorotin results in increased expression of TGFB1 mRNA] (PMID 30611790)
- saikosaponin D inhibits the reaction [dibutyldichlorotin results in increased expression of TGFB1 protein] (PMID 30611790)
- saikosaponin D inhibits the reaction [dibutyldichlorotin results in increased expression of TIMP1 mRNA] (PMID 30611790)
- saikosaponin D inhibits the reaction [dibutyldichlorotin results in increased expression of TIMP1 protein] (PMID 30611790)
- saikosaponin D inhibits the reaction [dibutyldichlorotin results in increased expression of TIMP2 mRNA] (PMID 30611790)
- saikosaponin D inhibits the reaction [dibutyldichlorotin results in increased expression of TIMP2 protein] (PMID 30611790)

Effects on cell and tissue processes:
- dibutyldichlorotin results in decreased activation of protein kinase B activity, in Pancreas, Pancreatic Stellate Cells (PMID 30611790)
- saikosaponin D inhibits the reaction [dibutyldichlorotin results in decreased activation of protein kinase B activity], in Pancreas, Pancreatic Stellate Cells (PMID 30611790)
- [dibutyldichlorotin co-treated with sphingosine 1-phosphate] results in increased amylase secretion, in Serum (PMID 37169277)
- dibutyldichlorotin results in increased apoptotic DNA fragmentation, in Thymus Gland, Cells (PMID 11097871)
- Rotenone inhibits the reaction [dibutyldichlorotin results in increased apoptotic DNA fragmentation], in Thymus Gland, Cells (PMID 11097871)
- 1,2-bis(2-aminophenoxy)ethane-N,N,N',N'-tetraacetic acid inhibits the reaction [dibutyldichlorotin results in increased apoptotic process], in Thymus Gland, Cells (PMID 11097871)
- dibutyldichlorotin results in increased apoptotic process, in Thymus Gland, Cells (PMID 11097871)
- Rotenone inhibits the reaction [dibutyldichlorotin results in increased apoptotic process], in Thymus Gland, Cells (PMID 11097871)
- dibutyldichlorotin affects calcium-mediated signaling, in Thymus Gland, Cells (PMID 11097871)
- dibutyldichlorotin results in increased positive regulation of autophagy, in Pancreas, Pancreatic Stellate Cells (PMID 30611790)
- dibutyldichlorotin results in increased positive regulation of autophagy, in Pancreas (PMID 37169277)
- saikosaponin D inhibits the reaction [dibutyldichlorotin results in increased positive regulation of autophagy], in Pancreas, Pancreatic Stellate Cells (PMID 30611790)
- sphingosine 1-phosphate promotes the reaction [dibutyldichlorotin results in increased positive regulation of autophagy], in Pancreas (PMID 37169277)
- dibutyldichlorotin results in increased positive regulation of cell activation, in Pancreas, Pancreatic Stellate Cells (PMID 30611790)
- saikosaponin D inhibits the reaction [dibutyldichlorotin results in increased positive regulation of cell activation], in Pancreas, Pancreatic Stellate Cells (PMID 30611790)
- dibutyldichlorotin results in increased positive regulation of collagen biosynthetic process, in Pancreas (PMID 30611790)
- saikosaponin D inhibits the reaction [dibutyldichlorotin results in increased positive regulation of collagen biosynthetic process], in Pancreas (PMID 30611790)
- dibutyldichlorotin results in increased positive regulation of extracellular matrix assembly, in Pancreas (PMID 30611790)
- saikosaponin D inhibits the reaction [dibutyldichlorotin results in increased positive regulation of extracellular matrix assembly], in Pancreas (PMID 30611790)
- 1,2-bis(2-aminophenoxy)ethane-N,N,N',N'-tetraacetic acid inhibits the reaction [dibutyldichlorotin results in increased response to oxidative stress], in Thymus Gland, Mitochondria (PMID 11097871)
- dibutyldichlorotin results in increased response to oxidative stress, in Thymus Gland, Mitochondria (PMID 11097871)
- Rotenone inhibits the reaction [dibutyldichlorotin results in increased response to oxidative stress], in Thymus Gland, Mitochondria (PMID 11097871)
